# The Sorting Nexins of the ESCRT Complexes (SN-ESCRT) (TC 3.A.34)

Transporter Classification Database family. Class 3: Primary Active Transporters; subclass 3.A: P-P-bond-hydrolysis-driven transporters.

The Sorting Nexins of the ESCRT Complexes (SN-ESCRT)

Sorting nexins are numerous; in humans there are 33 protein constituents that have been considered to be constituents of ESCRT complexes to date (7/2023) (Weeratunga et al. 2020). These proteins are SNX1 - 27 and SNX29 - 33. The UniProt proteins are listed here. SNX28 is called the NADPH oxidase organizer 1 and has the UniProt acc # Q8VCM2. It may or may not be involved in the functioning of an ESCRT complex. Twenty of these sorting nexins show at least some degree of sequence similarity and therefore can be considered to be paralogs. They presumably function in overlapping capacities (Chen et al. 2019).

Recycling of membrane proteins enables the reuse of receptors, ion channels and transporters. A key component of the recycling machinery is the endosomal sorting complex for promoting exit 1 (ESCPE-1), which rescues transmembrane proteins from the endolysosomal pathway for transport to the trans-Golgi network and the plasma membrane. This rescue entails the formation of recycling tubules through ESCPE-1 recruitment, cargo capture, coat assembly and membrane sculpting. ESCPE-1 has a single-layer coat organization, suggesting how synergistic interactions between ESCPE-1 protomers, phosphoinositides and cargo molecules result in an arrangement of amphipathic helices to drive tubule formation. This defines a key process of tubule-based endosomal sorting (Lopez-Robles et al. 2023).